ethylbenzene hydroxylase subunit gamma
KEGG ortholog K17049
Symbol: ebdC

[Reactions catalysed]
- Ethylbenzene + H2O + Acceptor <=> (S)-1-Phenylethanol + Reduced acceptor (R05745)

[Pathways]
- Ethylbenzene degradation (map00642)
- Metabolic pathways (map01100)
- Microbial metabolism in diverse environments (map01120)
- Degradation of aromatic compounds (map01220)

[Functional classification]
- KEGG Orthology (KO) > Brite Hierarchies > Protein families: signaling and cellular processes > Transporters
- Transporters > Other transporters > Transmembrane electron carriers

[Cross-references]
- GO: 0018693
- TC: 5.A.3.9

[References]
- Johnson HA et al. Isolation and characterization of anaerobic ethylbenzene dehydrogenase, a novel Mo-Fe-S enzyme. J Bacteriol 183:4536-42 (2001) doi:10.1128/JB.183.15.4536-4542.2001
